# Escherichia coli O17 O-antigen
KEGG glycan G12957
Also called: (Glc)1 (GlcNAc)1 (Man)3 (*)2

[Properties]
- Composition: (Glc)1 (GlcNAc)1 (Man)3 (*)2

[Classification]
- O-antigens > Escherichia

[Cross-references]
- GlyTouCan: G77194DN
- JCGGDB: JCGG-STR019475

[References]
- Masoud H and Perry MB. Structural characterization of the O-antigenic polysaccharide of Escherichia coli serotype 017 lipopolysaccharide. Biochem Cell Biol 74:241-8 (1996) PMID:9213433
- Batley M et al. The relationship between the structures of the O polysaccharides from Escherichia coli O17 and O16. Carbohydr Res 303:313-8 (1997) PMID:9373936
